Regulator: BMP7 (bone morphogenetic protein 7)
Species: Homo sapiens
Database: CollecTRI2
Regulator class: other regulator or complex
Content: signed links from curated resources and from text mining of abstracts (ExTRI2); counts in brackets are statements of an increase or a decrease

Activated targets (6):
- UCP1 (uncoupling protein 1): SIGNOR (4 up, 0 down); PMID 18719589
- PPARG (peroxisome proliferator activated receptor gamma): SIGNOR (2 up, 0 down); PMID 18719589
- PPARGC1A (PPARG coactivator 1 alpha): SIGNOR (4 up, 0 down); PMID 18719589
- NEUROG2 (neurogenin 2): Pavlidis2021; PMID 22461901
- PRDM16 (PR/SET domain 16): SIGNOR (4 up, 0 down); PMID 18719589
- HAS2 (hyaluronan synthase 2): GOA; PMID 15100360

Repressed targets (4):
- HYAL1 (hyaluronidase 1): GOA; PMID 15100360
- DLK1 (delta like non-canonical Notch ligand 1): SIGNOR (0 up, 5 down); PMID 20584981
- HYAL2 (hyaluronidase 2): GOA; PMID 15100360
- MMP13 (matrix metallopeptidase 13): SIGNOR (0 up, 3 down); PMID 12734180
